Ligand: C4A
Organism: Homo sapiens
Protein name: Complement C4-A

Receptors in cell-cell communication lists:
1. C3AR1 (C3a anaphylatoxin chemotactic receptor): listed by Baccin 2019 (via LIANA), CellChatDB (via LIANA), CellChatDB v2, CellTalkDB, Cellinker (via LIANA), ConnectomeDB2025, LIANA consensus, LRdb, NicheNet v2, OmniPath ligrecextra, Ramilowski 2015, connectomeDB2020, iTALK; COMPLEMENT signalling; secreted signaling; secreted ligand; literature supported; PMID 16234578, 9725198
2. C5AR2 (C5a anaphylatoxin chemotactic receptor 2): listed by Baccin 2019 (via LIANA), CellPhoneDB v5, CellTalkDB, LIANA consensus, LRdb, NicheNet v2, OmniPath ligrecextra, Ramilowski 2015, connectomeDB2020, iTALK; Signaling by Complement; ligand-receptor; secreted ligand; literature supported; PMID 11773063
3. CR1 (Complement receptor type 1): listed by CellTalkDB, Cellinker (via LIANA), ConnectomeDB2025, LIANA consensus, LRdb, NicheNet v2, OmniPath ligrecextra, Ramilowski 2015, connectomeDB2020, iTALK; secreted ligand; literature supported; PMID 8422437, 10528211
4. CR2 (Complement receptor type 2): listed by CellChatDB (via LIANA), CellChatDB v2, Cellinker (via LIANA), LIANA consensus, NicheNet v2; COMPLEMENT signalling; secreted signaling; PMID 16234578
5. NRP1 (Neuropilin-1): listed by ConnectomeDB2025, ICELLNET v2, LIANA consensus, NicheNet v2, connectomeDB2020; Innate immune: Complement; secreted ligand; PMID 31572401
6. CD46 (Membrane cofactor protein): listed by Baccin 2019 (via LIANA), Cellinker (via LIANA), LIANA consensus, NicheNet v2
7. F2R (Proteinase-activated receptor 1): listed by ConnectomeDB2025; PMID 28973891
8. F2RL3 (Proteinase-activated receptor 4): listed by ConnectomeDB2025; PMID 28973891